Organism: Caenorhabditis elegans

Components:
magnesium(2+) (CHEBI:18420)
fem-1 (Sex-determining protein fem-1, UniProt P17221)
fem-3 (Sex-determination protein fem-3, UniProt P34691)
fem-2 (Protein phosphatase fem-2, UniProt P49594)

EC: 3.1.3.16
Evidence: physical interaction evidence used in manual assertion (ECO:0000353); intact:EBI-1998492
References: PMID 23760267, PMID 8824590

Complex: Fem-2 phosphatase complex
Complex Portal accession: CPX-3385
Also called: Fem complex; Fem-1-fem-2-fem-3 complex; Ca(2+)/calmodulin-dependent protein kinase phosphatase complex

Ca(2+)/Calmodulin-dependent protein phosphatase complex that mediates the degradation of target proteins. Required for sex determination, specifically male sexual development. Promotes the degradation of tra-1 (P34708), a transcriptional repressor of male-specific genes.

Gene Ontology: calmodulin-dependent protein phosphatase activity (GO:0033192); protein serine/threonine phosphatase complex (GO:0008287); sex determination (GO:0007530); calmodulin binding (GO:0005516)